GPR17
Organism: Homo sapiens
Protein name: Uracil nucleotide/cysteinyl leukotriene receptor

Ligands in cell-cell communication lists:
1. Adenosine triphosphate: listed by MEBOCOST, MetaLinksDB; metabolite receptor; metabolite activation
2. CXCL12 (Stromal cell-derived factor 1): listed by ConnectomeDB2025, NicheNet v1; predicted; PMID 26971834
3. Leukotriene C4: listed by MEBOCOST, MetaLinksDB; metabolite receptor; metabolite activation; metabolite binding; score 912
4. Uridine 5'-diphosphate: listed by MEBOCOST, MetaLinksDB; metabolite receptor; metabolite activation; metabolite binding; score 920
5. 6-trans-Leukotriene B4: listed by MEBOCOST; metabolite receptor
6. AGT (Angiotensinogen): listed by NicheNet v1; predicted
7. APLN (Apelin): listed by NicheNet v1; predicted
8. AVP (Vasopressin-neurophysin 2-copeptin): listed by NicheNet v1; predicted
9. C5 (Complement C5): listed by NicheNet v1; predicted
10. CCK (Cholecystokinin): listed by NicheNet v1; predicted
11. CCL19 (C-C motif chemokine 19): listed by NicheNet v1; predicted
12. CCL20 (C-C motif chemokine 20): listed by NicheNet v1; predicted
13. CCL21 (C-C motif chemokine 21): listed by NicheNet v1; predicted
14. CCL25 (C-C motif chemokine 25): listed by NicheNet v1; predicted
15. CCL27 (C-C motif chemokine 27): listed by NicheNet v1; predicted
16. CCL28 (C-C motif chemokine 28): listed by NicheNet v1; predicted
17. CCL5 (C-C motif chemokine 5): listed by NicheNet v1; predicted
18. CORT (Cortistatin): listed by NicheNet v1; predicted
19. CXCL10 (C-X-C motif chemokine 10): listed by NicheNet v1; predicted
20. CXCL11 (C-X-C motif chemokine 11): listed by NicheNet v1; predicted
21. CXCL13 (C-X-C motif chemokine 13): listed by NicheNet v1; predicted
22. CXCL16 (C-X-C motif chemokine 16): listed by NicheNet v1; predicted
23. CXCL2 (C-X-C motif chemokine 2): listed by NicheNet v1; predicted
24. CXCL3 (C-X-C motif chemokine 3): listed by NicheNet v1; predicted
25. CXCL5 (C-X-C motif chemokine 5): listed by NicheNet v1; predicted
26. CXCL6 (C-X-C motif chemokine 6): listed by NicheNet v1; predicted
27. CXCL9 (C-X-C motif chemokine 9): listed by NicheNet v1; predicted
28. EDN1 (Endothelin-1): listed by NicheNet v1; predicted
29. EDN2 (Endothelin-2): listed by NicheNet v1; predicted
30. EDN3 (Endothelin-3): listed by NicheNet v1; predicted
31. F2 (Prothrombin): listed by NicheNet v1; predicted
32. GAL (Galanin peptides): listed by NicheNet v1; predicted
33. GAST (Gastrin): listed by NicheNet v1; predicted
34. GCG (Pro-glucagon): listed by NicheNet v1; predicted
35. GGT1+GGT5: listed by OmniPath ligrecextra
36. GHRL (Appetite-regulating hormone): listed by NicheNet v1; predicted
37. GNRH1 (Progonadoliberin-1): listed by NicheNet v1; predicted
38. GRP (Gastrin-releasing peptide): listed by NicheNet v1; predicted
39. HCRT (Hypocretin neuropeptide precursor): listed by NicheNet v1; predicted
40. INSL5 (Insulin-like peptide INSL5): listed by NicheNet v1; predicted
41. LTA4H (Leukotriene A-4 hydrolase): listed by OmniPath ligrecextra
42. Leukotriene B4: listed by MetaLinksDB; metabolite activation
43. Leukotriene D4: listed by MEBOCOST; metabolite receptor
44. Leukotriene E4: listed by MetaLinksDB; metabolite binding; score 914
45. LeukotrieneB4 (made or released through LTA4H): listed by CellPhoneDB v5; Signaling by Lipoxin/Leukotriene; ligand-receptor
46. LeukotrieneC4 (made or released through ALOX5AP+ALOX5+LTC4S): listed by CellPhoneDB v5; Signaling by Lipoxin/Leukotriene; ligand-receptor
47. LeukotrieneD4 (made or released through GGT1+GGT5): listed by CellPhoneDB v5; Signaling by Lipoxin/Leukotriene; ligand-receptor
48. NMB (Neuromedin-B): listed by NicheNet v1; predicted
49. NPFF (Pro-FMRFamide-related neuropeptide FF): listed by NicheNet v1; predicted
50. NPY (Pro-neuropeptide Y): listed by NicheNet v1; predicted
51. NTS (Neurotensin/neuromedin N): listed by NicheNet v1; predicted
52. OXT (Oxytocin-neurophysin 1 proprotein): listed by NicheNet v1; predicted
53. PDYN (Proenkephalin-B): listed by NicheNet v1; predicted
54. PENK (Proenkephalin-A): listed by NicheNet v1; predicted
55. PF4 (Platelet factor 4): listed by NicheNet v1; predicted
56. PMCH (Pro-MCH): listed by NicheNet v1; predicted
57. PNOC (Prepronociceptin): listed by NicheNet v1; predicted
58. POMC (Pro-opiomelanocortin): listed by NicheNet v1; predicted
59. PPBP (Platelet basic protein): listed by NicheNet v1; predicted
60. PPY (Pancreatic polypeptide prohormone): listed by NicheNet v1; predicted
61. PROK1 (Prokineticin-1): listed by NicheNet v1; predicted
62. PYY (Peptide YY): listed by NicheNet v1; predicted
63. QRFP (Orexigenic neuropeptide QRFP): listed by NicheNet v1; predicted
64. RLN3 (Relaxin-3): listed by NicheNet v1; predicted
65. SAA1 (Serum amyloid A-1 protein): listed by NicheNet v1; predicted
66. SST (Somatostatin): listed by NicheNet v1; predicted
67. TRH (Pro-thyrotropin-releasing hormone): listed by NicheNet v1; predicted
68. UTS2 (Urotensin-2): listed by NicheNet v1; predicted
69. UTS2B (Urotensin-2B): listed by NicheNet v1; predicted
70. Uridine diphosphate glucose: listed by MEBOCOST; metabolite receptor
71. Uridine diphosphategalactose: listed by MEBOCOST; metabolite receptor
72. XCL1 (Lymphotactin): listed by NicheNet v1; predicted
73. XCL2 (Cytokine SCM-1 beta): listed by NicheNet v1; predicted